Mir25 (MGI:MGI:3619266)
Organism: Mus musculus
Type: Gene Ontology causal activity model

Annotated activities:
- Mir25 acts causally upstream of or within long-term synaptic potentiation [expression pattern: PMID 25858512]
- Mir25 acts causally upstream of or within regulation of SMAD protein signal transduction [direct assay: PMID 23390484]
- Mir25 acts causally upstream of or within sensory perception of sound [expression pattern: PMID 23646144]
- Mir25 acts causally upstream of or within ossification [direct assay: PMID 25751060]
- Mir25 acts causally upstream of or within negative regulation of B cell apoptotic process [genetic interaction: PMID 18329372]
- Mir25 acts causally upstream of or within negative regulation of apoptotic process [genetic interaction: PMID 18329372]
- Mir25 acts causally upstream of or within in utero embryonic development [genetic interaction: PMID 18329372]